MNXR115749: reaction in the MetaNetX namespace

Reaction: acetyl-CoA + 5,6,7,8-tetrahydrosarcinapterin + 2 an oxidized ferredoxin [iron-sulfur] cluster + H2O = CO2 + 2 a reduced ferredoxin [iron-sulfur] cluster + 2 H(+) + 5-methyltetrahydrosarcinapterin + CoA
Mass and charge balanced.
EC numbers: 2.3.3.M4

The same reaction in each source database:
- MetaCyc CDHMSARC-RXN: tetrahydrosarcinapterin + acetyl-CoA + H2O + 2 an oxidized ferredoxin [iron-sulfur] cluster <=> 5-methyl-tetrahydrosarcinapterin + CO2 + coenzyme A + 2 a reduced ferredoxin [iron-sulfur] cluster + 2 H+
